TP53 Regulates Transcription of DNA Repair Genes (SBML model, repository LucaSforza/apricopt-sbml2sim)

Organism: Homo sapiens
Publication: PMID 10984493, PMID 11350971, PMID 15781865, PMID 11971958, PMID 9063748, PMID 11988847, PMID 25712099, PMID 22012619, PMID 24662513, PMID 25429106, PMID 22988298, PMID 23139867, PMID 12771027, PMID 12170774, PMID 20096807, PMID 9858527, PMID 18187580, PMID 26773055
Annotated as: Reactome R-HSA-6796648

Several DNA repair genes contain p53 response elements and their transcription is positively regulated by TP53 (p53). TP53-mediated regulation probably ensures increased protein level of DNA repair genes under genotoxic stress.TP53 directly stimulates transcription of several genes involved in DNA mismatch repair, including MSH2 (Scherer et al. 2000, Warnick et al. 2001), PMS2 and MLH1 (Chen and Sadowski 2005). TP53 also directly stimulates transcription of DDB2, involved in nucleotide excision repair (Tan and Chu 2002), and FANCC, involved in the Fanconi anemia pathway that repairs DNA interstrand crosslinks (Liebetrau et al. 1997). Other p53 targets that can influence DNA repair functions are RRM2B (Kuo et al. 2012), XPC (Fitch et al. 2003), GADD45A (Amundson et al. 2002), CDKN1A (Cazzalini et al. 2010) and PCNA (Xu and Morris 1999). Interestingly, the responsiveness of some of these DNA repair genes to p53 activation has been shown in human cells but not for orthologous mouse genes (Jegga et al. 2008, Tan and Chu 2002). Contrary to the positive modulation of nucleotide excision repair (NER) and mismatch repair (MMR), p53 can negatively modulate base excision repair (BER), by down-regulating the endonuclease APEX1 (APE1), acting in concert with SP1 (Poletto et al. 2016).Expression of several DNA repair genes is under indirect TP53 control, through TP53-mediated stimulation of cyclin K (CCNK) expression (Mori et al. 2002). CCNK is the activating cyclin for CDK12 and CDK13 (Blazek et al. 2013). The complex of CCNK and CDK12 binds and phosphorylates the C-terminal domain of the RNA polymerase II subunit POLR2A, which is necessary for efficient transcription of long DNA repair genes, including BRCA1, ATR, FANCD2, FANCI, ATM, MDC1, CHEK1 and RAD51D. Genes whose transcription is regulated by the complex of CCNK and CDK12 are mainly involved in the repair of DNA double strand breaks and/or the Fanconi anemia pathway (Blazek et al. 2011, Cheng et al. 2012, Bosken et al. 2014, Bartkowiak and Greenleaf 2015, Ekumi et al. 2015).

Compartments: nucleoplasm GO:0005654

Species
- DDB2 Gene [nucleoplasm]: symbol species_6806606; Reactome R-HSA-6806606. Derived from a Reactome EntityWithAccessionedSequence. This is a protein
- p-S15,S20-TP53 Tetramer:MLH1 Gene [nucleoplasm]: symbol species_6806584; Reactome R-HSA-6806584; UniProt P04637 TP53. Derived from a Reactome Complex. Here is Reactomes nested structure for this complex: (ENSG00000076242, 4xP04637). Reactome uses a nested structure for complexes, which cannot be fully represented in SBML Level 3 Version 1 core
- FANCC [nucleoplasm]: symbol species_419530; UniProt Q00597 FANCC; Reactome R-HSA-419530; Reactome R-MMU-419530; Reactome R-RNO-419530; Reactome R-CFA-419530; Reactome R-BTA-419530; Reactome R-SSC-419530; Reactome R-XTR-419530. Derived from a Reactome EntityWithAccessionedSequence. This is a protein
- CCNK:CDK12:Elongation Complex at DNA Repair Genes [nucleoplasm]: symbol species_6797614; Reactome R-HSA-6797614; UniProt Q15370 ELOB; UniProt Q14241 ELOA; UniProt Q9Y5B9 SUPT16H; UniProt Q9H3P2 NELFA; UniProt P18615 NELFE; UniProt P50613 CDK7; UniProt Q15369 ELOC. Derived from a Reactome Complex. Here is Reactomes nested structure for this complex: (ENST00000419585, Q15370, Q14241, Q9Y5B9, Q9H3P2, ENST00000345365, P18615, P50613, Q15369, P61218, P13984, Q9NYV4, Q9Y5B0, ENST00000278616, ENST00000350721, P51946, P51948, ENSG00000012048, Q8WX92, P62875, P52434, 2xO75909, P52435, Q08945, Q13888, Q13889, P53803, P55199, ENSG00000149554, P24928, ENSG00000140525, O15514, O60583, ENSG00000185379, P63272, Q6ZYL4, P19447, P32780, P19387, O60563, P36954, ENSG00000175054, P18074, ENSG00000144554, P19388, ENST00000376406, P50750, Q92759, ENST00000357654, P62487, Q8I
- p-S15,S20-TP53 Tetramer:PMS2 Gene [nucleoplasm]: symbol species_6806574; Reactome R-HSA-6806574; UniProt P04637 TP53. Derived from a Reactome Complex. Here is Reactomes nested structure for this complex: (4xP04637, ENSG00000122512). Reactome uses a nested structure for complexes, which cannot be fully represented in SBML Level 3 Version 1 core
- FANCC Gene [nucleoplasm]: symbol species_6806593; Reactome R-HSA-6806593. Derived from a Reactome EntityWithAccessionedSequence. This is a protein
- PMS2 Gene [nucleoplasm]: symbol species_6806576; Reactome R-HSA-6806576. Derived from a Reactome EntityWithAccessionedSequence. This is a protein
- AP-1 [nucleoplasm]: symbol species_6806560; Reactome R-HSA-6806560; UniProt P05412 JUN; UniProt P01100 FOS; UniProt P15336 ATF2. Derived from a Reactome DefinedSet. This is a list of alternative entities, any of which can perform the given function
- MSH2 Gene [nucleoplasm]: symbol species_6806564; Reactome R-HSA-6806564. Derived from a Reactome EntityWithAccessionedSequence. This is a protein
- AP-1:p-S15,S20-TP53 Tetramer:MSH2 Gene [nucleoplasm]: symbol species_6806565; Reactome R-HSA-6806565; UniProt P05412 JUN; UniProt P01100 FOS; UniProt P04637 TP53; UniProt P15336 ATF2. Derived from a Reactome Complex. Here is Reactomes nested structure for this complex: (2xP05412, P01100, ENSG00000095002, 4xP04637, P15336). Reactome uses a nested structure for complexes, which cannot be fully represented in SBML Level 3 Version 1 core
- MLH1 Gene [nucleoplasm]: symbol species_6806585; Reactome R-HSA-6806585. Derived from a Reactome EntityWithAccessionedSequence. This is a protein
- CCNK [nucleoplasm]: symbol species_6796619; UniProt O75909 CCNK; Reactome R-HSA-6796619; Reactome R-MMU-6796619; Reactome R-RNO-6796619; Reactome R-CFA-6796619; Reactome R-BTA-6796619; Reactome R-SSC-6796619; Reactome R-DRE-6796619. Derived from a Reactome EntityWithAccessionedSequence. This is a protein
- CDK13 [nucleoplasm]: symbol species_6797014; UniProt Q14004 CDK13; Reactome R-HSA-6797014; Reactome R-MMU-6797014; Reactome R-RNO-6797014; Reactome R-CFA-6797014; Reactome R-BTA-6797014; Reactome R-SSC-6797014; Reactome R-XTR-6797014. Derived from a Reactome EntityWithAccessionedSequence. This is a protein
- MSH2 [nucleoplasm]: symbol species_5357525; UniProt P43246 MSH2; Reactome R-HSA-5357525; Reactome R-MMU-5357525; Reactome R-RNO-5357525; Reactome R-CFA-5357525; Reactome R-BTA-5357525; Reactome R-SSC-5357525; Reactome R-DRE-5357525. Derived from a Reactome EntityWithAccessionedSequence. This is a protein
- CCNK Gene [nucleoplasm]: symbol species_6796652; Reactome R-HSA-6796652. Derived from a Reactome EntityWithAccessionedSequence. This is a protein
- CCNK:CDK12 [nucleoplasm]: symbol species_6797095; Reactome R-HSA-6797095; UniProt O75909 CCNK; UniProt Q9NYV4 CDK12; Reactome R-MMU-6797095; Reactome R-RNO-6797095; Reactome R-CFA-6797095; Reactome R-BTA-6797095; Reactome R-SSC-6797095. Derived from a Reactome Complex. Here is Reactomes nested structure for this complex: (O75909, Q9NYV4). Reactome uses a nested structure for complexes, which cannot be fully represented in SBML Level 3 Version 1 core
- BRCA1, ATR, FANCD2, FANCI, ATM, MDC1, CHEK1, RAD51D [nucleoplasm]: symbol species_6797713; Reactome R-HSA-6797713; UniProt O75771 RAD51D; UniProt Q9NVI1 FANCI; UniProt P38398 BRCA1; UniProt Q13315 ATM; UniProt Q9BXW9 FANCD2; UniProt Q13535 ATR; UniProt O14757 CHEK1. Derived from a Reactome CandidateSet. A list of entities, one or more of which might perform the given function
- ADP [nucleoplasm]: symbol species_113582; CHEBI:456216; Reactome R-ALL-113582. Derived from a Reactome SimpleEntity. This is a small compound
- p-S15,S20-TP53 Tetramer:DDB2 Gene [nucleoplasm]: symbol species_6806601; Reactome R-HSA-6806601; UniProt P04637 TP53. Derived from a Reactome Complex. Here is Reactomes nested structure for this complex: (ENSG00000134574, 4xP04637). Reactome uses a nested structure for complexes, which cannot be fully represented in SBML Level 3 Version 1 core
- CCNK:CDK12:CDK12-Phosphorylated Elongation Complex at DNA repair genes [nucleoplasm]: symbol species_6797602; Reactome R-HSA-6797602; UniProt Q15370 ELOB; UniProt Q14241 ELOA; UniProt Q9Y5B9 SUPT16H; UniProt Q9H3P2 NELFA; UniProt P18615 NELFE; UniProt P50613 CDK7; UniProt Q15369 ELOC. Derived from a Reactome Complex. Here is Reactomes nested structure for this complex: (ENST00000419585, Q15370, Q14241, Q9Y5B9, Q9H3P2, ENST00000345365, P18615, P50613, Q15369, P61218, P13984, Q9NYV4, Q9Y5B0, ENST00000278616, ENST00000350721, P51946, P51948, ENSG00000012048, Q8WX92, P62875, P52434, 2xO75909, P52435, Q08945, Q13888, Q13889, P53803, P55199, P24928, ENSG00000149554, O15514, ENSG00000140525, O60583, ENSG00000185379, P63272, Q6ZYL4, P19447, P32780, P19387, O60563, P36954, ENSG00000175054, P18074, P19388, ENSG00000144554, ENST00000376406, P50750, Q92759, ENST00000357654, P62487, Q8I
- CDK12 [nucleoplasm]: symbol species_6797012; UniProt Q9NYV4 CDK12; Reactome R-HSA-6797012; Reactome R-MMU-6797012; Reactome R-RNO-6797012; Reactome R-CFA-6797012; Reactome R-BTA-6797012; Reactome R-SSC-6797012; Reactome R-DRE-6797012. Derived from a Reactome EntityWithAccessionedSequence. This is a protein
- Elongation Complex at DNA Repair Genes [nucleoplasm]: symbol species_6797611; Reactome R-HSA-6797611; UniProt Q15370 ELOB; UniProt Q14241 ELOA; UniProt Q9Y5B9 SUPT16H; UniProt Q9H3P2 NELFA; UniProt P18615 NELFE; UniProt P50613 CDK7; UniProt Q15369 ELOC. Derived from a Reactome Complex. Here is Reactomes nested structure for this complex: (ENST00000419585, Q15370, Q14241, Q9Y5B9, Q9H3P2, ENST00000345365, P18615, P50613, Q15369, P61218, P13984, Q9Y5B0, ENST00000278616, ENST00000350721, P51946, P51948, ENSG00000012048, Q8WX92, P62875, P52434, O75909, P52435, Q08945, Q13888, Q13889, P53803, P55199, ENSG00000149554, P24928, ENSG00000140525, O15514, O60583, ENSG00000185379, P63272, Q6ZYL4, P19447, P32780, P19387, O60563, P36954, ENSG00000175054, P18074, ENSG00000144554, P19388, ENST00000376406, P50750, Q92759, ENST00000357654, P62487, Q8IXH7, ENST0
- MLH1 [nucleoplasm]: symbol species_912495; UniProt P40692 MLH1; Reactome R-HSA-912495; Reactome R-MMU-912495; Reactome R-RNO-912495; Reactome R-CFA-912495; Reactome R-BTA-912495; Reactome R-SSC-912495; Reactome R-DRE-912495. Derived from a Reactome EntityWithAccessionedSequence. This is a protein
- DDB2 [nucleoplasm]: symbol species_53491; UniProt Q92466 DDB2; Reactome R-HSA-53491; Reactome R-MMU-53491; Reactome R-RNO-53491; Reactome R-CFA-53491; Reactome R-BTA-53491; Reactome R-SSC-53491; Reactome R-DRE-53491. Derived from a Reactome EntityWithAccessionedSequence. This is a protein
- ATP [nucleoplasm]: symbol species_29358; CHEBI:30616; Reactome R-ALL-29358. Derived from a Reactome SimpleEntity. This is a small compound
- PMS2 [nucleoplasm]: symbol species_5357527; UniProt P54278 PMS2; Reactome R-HSA-5357527; Reactome R-MMU-5357527; Reactome R-RNO-5357527; Reactome R-CFA-5357527; Reactome R-BTA-5357527; Reactome R-SSC-5357527; Reactome R-DRE-5357527. Derived from a Reactome EntityWithAccessionedSequence. This is a protein
- CCNK:CDK13 [nucleoplasm]: symbol species_6797094; Reactome R-HSA-6797094; UniProt O75909 CCNK; UniProt Q14004 CDK13; Reactome R-MMU-6797094; Reactome R-RNO-6797094; Reactome R-CFA-6797094; Reactome R-BTA-6797094; Reactome R-SSC-6797094. Derived from a Reactome Complex. Here is Reactomes nested structure for this complex: (O75909, Q14004). Reactome uses a nested structure for complexes, which cannot be fully represented in SBML Level 3 Version 1 core
- DNA repair genes regulated by CDK12 [nucleoplasm]: symbol species_6797615; Reactome R-HSA-6797615; Reactome R-MMU-6797615; Reactome R-RNO-6797615; Reactome R-CFA-6797615; Reactome R-BTA-6797615; Reactome R-SSC-6797615; Reactome R-DRE-6797615; Reactome R-XTR-6797615. Derived from a Reactome CandidateSet. A list of entities, one or more of which might perform the given function
- p-S15,S20-TP53 Tetramer:FANCC Gene [nucleoplasm]: symbol species_6806590; Reactome R-HSA-6806590; UniProt P04637 TP53. Derived from a Reactome Complex. Here is Reactomes nested structure for this complex: (4xP04637, ENSG00000158169). Reactome uses a nested structure for complexes, which cannot be fully represented in SBML Level 3 Version 1 core
- p-S15,S20-TP53 Tetramer [nucleoplasm]: symbol species_3222171; Reactome R-HSA-3222171; UniProt P04637 TP53; Reactome R-MMU-3222171; Reactome R-RNO-3222171; Reactome R-CFA-3222171; Reactome R-BTA-3222171; Reactome R-SSC-3222171; Reactome R-DRE-3222171. Derived from a Reactome Complex. Here is Reactomes nested structure for this complex: (4xP04637). Reactome uses a nested structure for complexes, which cannot be fully represented in SBML Level 3 Version 1 core
- p-S15,S20-TP53 Tetramer:CCNK Gene [nucleoplasm]: symbol species_6796650; Reactome R-HSA-6796650; UniProt P04637 TP53. Derived from a Reactome Complex. Here is Reactomes nested structure for this complex: (4xP04637, ENSG00000090061). Reactome uses a nested structure for complexes, which cannot be fully represented in SBML Level 3 Version 1 core

Reactions
1. TP53 stimulates MLH1 expression: MLH1 Gene [nucleoplasm] => MLH1 [nucleoplasm]
   stimulator: p-S15,S20-TP53 Tetramer:MLH1 Gene [nucleoplasm]
   Reactome R-HSA-6806392, PMID 15781865
   TP53 (p53) stimulates transcription of the MLH1 gene, involved in DNA mismatch repair, by binding to the p53 response element in the first intron of the MLH1 gene (Chen and Sadowski 2005).
2. CDK12 phosphorylates RNA Pol II CTD at DNA repair genes: ATP [nucleoplasm] + CCNK:CDK12:Elongation Complex at DNA Repair Genes [nucleoplasm] => CCNK:CDK12:CDK12-Phosphorylated Elongation Complex at DNA repair genes [nucleoplasm] + ADP [nucleoplasm]
   catalyst: CCNK:CDK12:Elongation Complex at DNA Repair Genes [nucleoplasm]
   Reactome R-HSA-6797606, GO:0004693, EC 2.7.11.22, PMID 22012619, PMID 25561469, PMID 25429106, PMID 22988298, PMID 24662513
   CDK12, in complex with CCNK (cyclin K), phosphorylates heptapeptide repeats in the C-terminal domain (CTD) of the RNA polymerase II (RNA Pol II) subunit POLR2A. CDK12 may require phosphorylation of its threonine residue T893 to achieve full catalytic activity, but the activating kinase is not known. CDK12-mediated phosphorylation of the CTD of POLR2A occurs after the heptapeptide repeats in the CTD of POLR2A undergo phosphorylation by the CDK9-containing P-TEFb complex. It is unclear whether CDK12 acts on the second serine or the fifth serine or both in the YSPTSPS repeats. The mammalian POLR2A contains 52 heptapeptide repeats that start at amino acid position 1615. The exact localization of CDK9 and CDK12 target sites relative to the full-length POLR2A is not known. CDK12-mediated phospho
3. TP53 stimulates PMS2 expression: PMS2 Gene [nucleoplasm] => PMS2 [nucleoplasm]
   stimulator: p-S15,S20-TP53 Tetramer:PMS2 Gene [nucleoplasm]
   Reactome R-HSA-6806405, PMID 15781865
   TP53 (p53) stimulates transcription of PMS2, involved in DNA mismatch repair, by binding to the p53 response element in the first intron of the PMS2 gene (Chen and Sadowski 2005).
4. TP53 binds the PMS2 gene: p-S15,S20-TP53 Tetramer [nucleoplasm] + PMS2 Gene [nucleoplasm] => p-S15,S20-TP53 Tetramer:PMS2 Gene [nucleoplasm]
   Reactome R-HSA-6806408, PMID 15781865
   TP53 (p53) binds the p53 response element in the first intron of the PMS2 gene (Chen and Sadowski 2005).
5. TP53 binds the DDB2 gene: DDB2 Gene [nucleoplasm] + p-S15,S20-TP53 Tetramer [nucleoplasm] => p-S15,S20-TP53 Tetramer:DDB2 Gene [nucleoplasm]
   Reactome R-HSA-6806417, PMID 11971958
   TP53 (p53) binds the p53 response element in the 5'UTR-encoding region of the DDB2 gene. The p53 response element is present in the human DDB2 gene, but absent from the mouse Ddb2 gene (Tan and Chu 2002).
6. TP53 and AP-1 stimulate MSH2 expression: MSH2 Gene [nucleoplasm] => MSH2 [nucleoplasm]
   stimulator: AP-1:p-S15,S20-TP53 Tetramer:MSH2 Gene [nucleoplasm]
   Reactome R-HSA-6806394, PMID 10984493, PMID 11350971
   TP53 and the AP-1 transcription factor complex cooperatively stimulate transcription of the MSH2 gene, involved in DNA mismatch repair, by binding to adjacent sites in the MSH2 promoter (Scherer et al. 2001). TP53 may stimulate transcription of MSH2 independently of the AP-1 complex when bound to a different p53 response element in the MSH2 promoter (Warnick et al. 2001).
7. TP53 stimulates CCNK expression: CCNK Gene [nucleoplasm] => CCNK [nucleoplasm]
   stimulator: p-S15,S20-TP53 Tetramer:CCNK Gene [nucleoplasm]
   Reactome R-HSA-6796647, PMID 11988847
   TP53 (p53) binding to the p53 response element in the first intron of the CCNK (cyclin K) gene stimulates CCNK transcription (Mori et al. 2002).
8. TP53 binds the MLH1 gene: MLH1 Gene [nucleoplasm] + p-S15,S20-TP53 Tetramer [nucleoplasm] => p-S15,S20-TP53 Tetramer:MLH1 Gene [nucleoplasm]
   Reactome R-HSA-6806413, PMID 15781865
   TP53 (p53) binds the p53 response element in the first intron of the MLH1 gene (Chen and Sadowski 2005).
9. CCNK binds CDK13: CDK13 [nucleoplasm] + CCNK [nucleoplasm] => CCNK:CDK13 [nucleoplasm]
   Reactome R-HSA-6797100, PMID 22012619
   Cyclin K (CCNK) forms a complex with CDK13 (Blazek et al. 2011).
10. TP53 and AP-1 bind the MSH2 promoter: MSH2 Gene [nucleoplasm] + AP-1 [nucleoplasm] + p-S15,S20-TP53 Tetramer [nucleoplasm] => AP-1:p-S15,S20-TP53 Tetramer:MSH2 Gene [nucleoplasm]
   Reactome R-HSA-6806412, PMID 10984493, PMID 11350971
   TP53 (p53) binds to the p53 response element in the promoter of the MSH2 gene. The p53 response element is flanked by two AP-1 sites. The AP-1 transcription factor complex binds the MSH2 promoter cooperatively with TP53 (Scherer et al. 2000). An additional p53 response element in closer proximity to the MSH2 transcription start site has been reported that does not involve a nearby AP-1 binding site (Warnick et al. 2001).
11. TP53 binds the CCNK gene: CCNK Gene [nucleoplasm] + p-S15,S20-TP53 Tetramer [nucleoplasm] => p-S15,S20-TP53 Tetramer:CCNK Gene [nucleoplasm]
   Reactome R-HSA-6796649, PMID 11988847
   TP53 (p53) binds p53 response element located in the first intron of the CCNK (cyclin K) gene (Mori et al. 2002).
12. CCNK binds CDK12: CDK12 [nucleoplasm] + CCNK [nucleoplasm] => CCNK:CDK12 [nucleoplasm]
   Reactome R-HSA-6797090, PMID 22012619
   Cyclin K (CCNK) forms a complex with CDK12 (Blazek et al. 2011).
13. CCNK:CDK12 binds RNA Pol II at DNA repair genes: Elongation Complex at DNA Repair Genes [nucleoplasm] + CCNK:CDK12 [nucleoplasm] => CCNK:CDK12:Elongation Complex at DNA Repair Genes [nucleoplasm]
   Reactome R-HSA-6797616, PMID 22012619, PMID 25712099, PMID 25429106, PMID 25561469
   The complex of CDK12 and CCNK (cyclin K) associates with the RNA polymerase II (RNA Pol II) elongation complex at DNA repair genes encoding long primary transcripts, such as BRCA1, ATR, FANCI, FANCD2, ATM, MDC1, CHEK1, RAD51D and APEX1 (Blazek et al. 2011, Bartkowiak and Greenleaf 2015, Ekumi et al. 2015, Liang et al. 2015).
14. TP53 binds the FANCC gene: FANCC Gene [nucleoplasm] + p-S15,S20-TP53 Tetramer [nucleoplasm] => p-S15,S20-TP53 Tetramer:FANCC Gene [nucleoplasm]
   Reactome R-HSA-6806419, PMID 9063748
   TP53 (p53) binds the p53 response element in the promoter of the FANCC (Fanconi anemia group C) gene (Liebetrau et al. 1997).
15. CDK12 stimulates expression of DNA repair genes: DNA repair genes regulated by CDK12 [nucleoplasm] => BRCA1, ATR, FANCD2, FANCI, ATM, MDC1, CHEK1, RAD51D [nucleoplasm]
   stimulator: CCNK:CDK12:CDK12-Phosphorylated Elongation Complex at DNA repair genes [nucleoplasm]
   Reactome R-HSA-6797712, PMID 25561469, PMID 25429106, PMID 25712099, PMID 22012619, PMID 24662513, PMID 24554720
   CDK12-mediated phosphorylation of the C-terminal domain (CTD) of the RNA polymerase II (RNA Pol II) subunit POLR2A (Rpb1) positively regulates transcription and, hence, expression of a set of DNA repair genes that encode long primary transcripts. CDK12, in complex with the TP53-regulated CCNK (cyclin K), phosphorylates POLR2A that was pre-phosphorylated by the CDK9-containing complex P-TEFb. CDK12-mediated phosphorylation of POLR2A is thought to increase the processivity of the RNA Pol II, enabling efficient transcription of long DNA repair genes (Blazek et al. 2011, Cheng et al. 2012, Bosken et al. 2014, Bartkowiak and Greenleaf 2015). CDK12 was shown to colocalize with the RNA Pol II complex at FANCD2, FANCI, ATM, CHEK1, MDC1, RAD51D and ATR gene loci (Ekumi et al. 2015) and to be necess
16. TP53 stimulates DDB2 expression: DDB2 Gene [nucleoplasm] => DDB2 [nucleoplasm]
   stimulator: p-S15,S20-TP53 Tetramer:DDB2 Gene [nucleoplasm]
   Reactome R-HSA-6806423, PMID 11971958
   TP53 (p53) stimulates transcription of the DDB2 gene, involved in nucleotide excision repair, by binding to the p53 response element in the 5'UTR-encoding region of the DDB2 gene (Tan and Chu 2002).
17. TP53 stimulates FANCC expression: FANCC Gene [nucleoplasm] => FANCC [nucleoplasm]
   stimulator: p-S15,S20-TP53 Tetramer:FANCC Gene [nucleoplasm]
   Reactome R-HSA-6806425, PMID 9063748
   TP53 (p53) stimulates transcription of the FANCC (Fanconi anemia group C) gene, involved in the Fanconi anemia pathway that repairs DNA interstrand crosslinks, by binding to the p53 response element in the FANCC promoter (Liebetrau et al. 1997).